Pathway figure: Drosophila as a Model for Human Viral Neuroinfections
Paper: Drosophila as a Model for Human Viral Neuroinfections. Ilena Benoit, et al. Cells. 2022 Sep;11(17):2685. PMC9454636, F1
Automatic matches of the figure's words to Homo sapiens gene names (unchecked): RELN, MYD88, TAB2, FADD, IRAK4, TRADD, TRAF6, TAB3, TAB1, TRAF2, TRAF3, IRAK2, IRAK1, IRF7, CGAS, TBK1

Caption: Comparison of Drosophila and human Toll/TLR and IMD/TNF signalling cascades. Basic diagram of Toll signalling in Drosophila versus Toll-like receptor (TLR) signalling in humans (top). Likewise, simplified diagram of IMD signalling in Drosophila versus TNFα receptor and cGAS/STING signalling in humans (bottom). Homologies between fly and human signalling proteins are shown through similar colour and shape. A detailed description of each pathway and its key proteins is included in the main text. Note that not all known signalling proteins and adaptors are included in the diagram for the sake of simplicity.
